Fazadinium bromide (INN)
KEGG drug D07273

Properties
Formula: C28H24N6. 2Br
Exact mass: 602.0429
Mol weight: 604.34

Efficacy
Neuromuscular blocking agent

Targets
CHRN (muscle type)

Pathways of the targets
Neuroactive ligand-receptor interaction (hsa04080)

Class
Musculo-skeletal system agent
DG01742  Quaternary ammonium compound type muscle relaxant

Classification
Anatomical Therapeutic Chemical (ATC) classification > M MUSCULO-SKELETAL SYSTEM > M03 MUSCLE RELAXANTS > M03A MUSCLE RELAXANTS, PERIPHERALLY ACTING AGENTS > M03AC Other quaternary ammonium compounds > M03AC08 Fazadinium bromide
Drug groups > Musculo-skeletal system agent > DG01742  Quaternary ammonium compound type muscle relaxant
Target-based classification of drugs > Ion channels > Ligand-gated ion channels > Acetylcholine (nicotinic) > CHRN (neuronal type)

Comment
ATC code: M03AC08

Cross-references
CAS: 49564-56-9
PubChem: 51091611
LigandBox: D07273
J-GLOBAL: J397.346H
